Piribedil
Rattus norvegicus, Comparative Toxicogenomics Database, MeSH D010891

Interactions in context:
- Piribedil binds to and results in increased activity of DRD2 protein (PMID 10728880)
